phytosterol biosynthesis (plants) (MetaCyc pathway; reactions matched in BKMS-react)

1. S-adenosyl-L-methionine + 24-methylenelophenol = S-adenosyl-L-homocysteine + (Z)-24-ethylidenelophenol
   enzyme: sterol 24-C-methyltransferase (EC 2.1.1.41) [Saccharomyces cerevisiae S288C ERG6; Arabidopsis thaliana SMT1]; cycloartenol 24-C-methyltransferase (EC 2.1.1.142); 24-methylenesterol C-methyltransferase (EC 2.1.1.143) [Arabidopsis thaliana SMT2, SMT3]
   note: natural substrates
   ids: KEGG R05776; MetaCyc 2.1.1.143-RXN; SABIO-RK 5368; BRENDA BR33800
2. S-adenosyl-L-methionine + cycloartenol = S-adenosyl-L-homocysteine + 24-methylenecycloartanol
   enzyme: cycloartenol 24-C-methyltransferase (EC 2.1.1.142); 24-methylenesterol C-methyltransferase (EC 2.1.1.143) [Arabidopsis thaliana SMT2, SMT3]; sterol 24-C-methyltransferase (EC 2.1.1.41) [Saccharomyces cerevisiae S288C ERG6; Arabidopsis thaliana SMT1]
   note: Requirement for |FRAME: S-ADENOSYLMETHIONINE| extrapolated from sequence homologies with yeast ERG6 |CITS: [10852933]|; natural substrates
   ids: KEGG R07481; MetaCyc RXN-4021; SABIO-RK 12309; BRENDA BS232405
3. cycloeucalenone + NADPH + H+ = cycloeucalenol + NADP+
   enzyme: 3beta-hydroxysteroid 3-dehydrogenase (EC 1.1.1.270) [Homo sapiens HSD3B1, AKR1C1, HSD17B7, DHRS11; Mus musculus Hsd3b1, Hsd3b4, Hsd3b5, Hsd17b7, Dhrs11; Saccharomyces cerevisiae S288C ERG27]
   note: This reaction is similar to E.C. 1.1.1.270.; natural substrates
   ids: MetaCyc RXN-11929; BRENDA BS188009
4. isofucosterol + NADPH = sitosterol + NADP+
   enzyme:  (EC 1.3.1); DELTA14-sterol reductase (EC 1.3.1.70) [Homo sapiens TM7SF2, LBR; Mus musculus Tm7sf2, Lbr; Saccharomyces cerevisiae S288C ERG24; Arabidopsis thaliana FK]; DELTA24-sterol reductase (EC 1.3.1.72) [Homo sapiens DHCR24; Mus musculus Dhcr24; Arabidopsis thaliana DIM];  (EC 1.3.1.M20)
   note: natural substrates
   ids: KEGG R07488; MetaCyc RXN-20132; BRENDA BS370997
5. isofucosterol + NADP+ = 5-dehydroavenasterol + NADPH + H+
   enzyme: 7-dehydrocholesterol reductase (EC 1.3.1.21) [Homo sapiens DHCR7; Mus musculus Dhcr7; Arabidopsis thaliana DWF5]
   note: natural substrates
   ids: MetaCyc RXN-4210
6. 4alpha-methyl-5alpha-ergosta-8,24-dien-3beta-ol = 24-methylenelophenol
   enzyme: cholestenol DELTA-isomerase (EC 5.3.3.5) [Homo sapiens EBP; Mus musculus Ebp; Arabidopsis thaliana At1g20050]
   note: natural substrates
   ids: KEGG R07484; MetaCyc RXN-4161; BRENDA BS418315
7. episterol + O2 + ferrocytochrome b5 = DELTA5,7-episterol + H2O + ferricytochrome b5
   enzyme: DELTA7-sterol 5(6)-desaturase (EC 1.14.19.20) [Homo sapiens SC5D; Mus musculus Sc5d; Saccharomyces cerevisiae S288C ERG3; Arabidopsis thaliana STE1, HDF7]
   note: natural substrates, protein
   ids: KEGG R07491; MetaCyc RXN3O-218; BRENDA BS428606
8. 24-ethylidenelophenol + 6 ferrocytochrome b5 + 3 O2 + 6 H+ = 3beta,4alpha,5alpha-3-hydroxystigmasta-7,24(28)-diene-4-carboxylate + 6 ferricytochrome b5 + 4 H2O
   enzyme: plant 4alpha-monomethylsterol monooxygenase (EC 1.14.18.11) [Arabidopsis thaliana SMO1-3, SMO2-1, SMO2-2]
   note: natural substrates, protein
   ids: MetaCyc RXN-19723; BRENDA BS446036
9. 24-methylidenecycloartanol + 6 ferrocytochrome b5 + 3 O2 + 6 H+ = 3beta-hydroxy-4beta,14alpha-dimethyl-9beta,19-cyclo-5alpha-ergost-24(241)-en-4alpha-carboxylate + 6 ferricytochrome b5 + 4 H2O
   enzyme: plant 4,4-dimethylsterol C-4alpha-methyl-monooxygenase (EC 1.14.18.10) [Arabidopsis thaliana SMO1-1, SMO1-2]
   note: natural substrates, protein
   ids: MetaCyc RXN-19720; BRENDA BR52723
10. 24-methylidenelophenol + 6 ferrocytochrome b5 + 3 O2 + 6 H+ = 3beta-hydroxyergosta-7,24(241)-dien-4alpha-carboxylate + 6 ferricytochrome b5 + 4 H2O
   enzyme: plant 4alpha-monomethylsterol monooxygenase (EC 1.14.18.11) [Arabidopsis thaliana SMO1-3, SMO2-1, SMO2-2]
   note: natural substrates, protein
   ids: MetaCyc RXN-19724; BRENDA BR52727
11. Delta7-Avenasterol + 2 Ferrocytochrome b5 + Oxygen + 2 H+ <=> 5-Dehydroavenasterol + 2 Ferricytochrome b5 + 2 H2O
   enzyme: DELTA7-sterol 5(6)-desaturase (EC 1.14.19.20) [Homo sapiens SC5D; Mus musculus Sc5d; Saccharomyces cerevisiae S288C ERG3; Arabidopsis thaliana STE1, HDF7]
   note: natural substrates, protein
   ids: KEGG R07486; MetaCyc RXN-4209
12. 24-methylenecholesterol + NADPH + H+ = campesterol + NADP+
   enzyme:  (EC 1.3.1); DELTA24-sterol reductase (EC 1.3.1.72) [Homo sapiens DHCR24; Mus musculus Dhcr24; Arabidopsis thaliana DIM];  (EC 1.3.1.M20)
   note: natural substrates
   ids: KEGG R07493; MetaCyc RXN-20131; BRENDA BS442167
13. 24-methylenecholesterol + NADPH + H+ = dihydrobrassicasterol + NADP+
   enzyme:  (EC 1.3.1); DELTA24(241)-sterol reductase (EC 1.3.1.71) [Saccharomyces cerevisiae S288C ERG4]; DELTA24-sterol reductase (EC 1.3.1.72) [Homo sapiens DHCR24; Mus musculus Dhcr24; Arabidopsis thaliana DIM]
   note: natural substrates
   ids: MetaCyc RXN-22207; BRENDA BS442822
14. 4alpha-carboxy-4beta,14alpha-dimethyl-9beta,19-cycloergost-24(241)-en-3beta-ol + NAD+ = 4alpha,14alpha-dimethyl-9beta,19-cyclo-ergost-24(241)-en-3-one + CO2 + NADH + H+
   enzyme: plant 3beta-hydroxysteroid-4alpha-carboxylate 3-dehydrogenase (decarboxylating) (EC 1.1.1.418) [Arabidopsis thaliana 3BETAHSD/D1, 3BETAHSD/D2]
   note: This reaction is similar to EC 1.1.1.270.; natural substrates
   ids: MetaCyc RXN-11928; BRENDA BS446830
15. 3beta-Hydroxyergosta-7,24(24(1))-dien-4alpha-carboxylate + NAD+ <=> Episterone + NADH + CO2 + H+
   enzyme: plant 3beta-hydroxysteroid-4alpha-carboxylate 3-dehydrogenase (decarboxylating) (EC 1.1.1.418) [Arabidopsis thaliana 3BETAHSD/D1, 3BETAHSD/D2]
   note: natural substrates
   ids: MetaCyc RXN-11933
16. 4alpha-Carboxy-stigmasta-7,24(24(1))-dien-3beta-ol + NAD+ <=> Avenastenone + NADH + CO2 + H+
   enzyme: plant 3beta-hydroxysteroid-4alpha-carboxylate 3-dehydrogenase (decarboxylating) (EC 1.1.1.418) [Arabidopsis thaliana 3BETAHSD/D1, 3BETAHSD/D2]
   note: natural substrates
   ids: MetaCyc RXN-11938
17. obtusifoliol + dioxygen + reduced [NADPH-hemoprotein reductase] = 4alpha-methyl-5alpha-ergosta-8,14,24(28)-trien-3beta-ol + formate + H2O + oxidized [NADPH-hemoprotein reductase] + H+
   enzyme: sterol 14alpha-demethylase (EC 1.14.14.154) [Homo sapiens CYP51A1; Mus musculus Cyp51a1; Saccharomyces cerevisiae S288C ERG11; Arabidopsis thaliana CYP51G1]
   note: natural substrates, generic, protein
   ids: MetaCyc 1.14.13.70-RXN
18. sitosterol + reduced [NADPH-hemoprotein reductase] + dioxygen = stigmasterol + oxidized [NADPH-hemoprotein reductase] + H2O
   enzyme: sterol 22-desaturase (EC 1.14.19.41) [Saccharomyces cerevisiae S288C ERG5; Arabidopsis thaliana CYP710A1, CYP710A2, CYP710A3, CYP710A4]
   note: natural substrates, generic, protein
   ids: MetaCyc RXN-4243
19. 24-epi-campesterol + reduced [NADPH-hemoprotein reductase] + dioxygen = brassicasterol + oxidized [NADPH-hemoprotein reductase] + H2O
   enzyme: sterol 22-desaturase (EC 1.14.19.41) [Saccharomyces cerevisiae S288C ERG5; Arabidopsis thaliana CYP710A1, CYP710A2, CYP710A3, CYP710A4]
   note: natural substrates, generic, protein
   ids: MetaCyc RXN-8352
20. chalinasterol + NADP+ = ergosta-5,7,24(28)-trien-3beta-ol + NADPH + H+
   enzyme: 7-dehydrocholesterol reductase (EC 1.3.1.21) [Homo sapiens DHCR7; Mus musculus Dhcr7; Arabidopsis thaliana DWF5]
   note: natural substrates
   ids: MetaCyc RXN-707
21. Cycloeucalenol = obtusifoliol
   enzyme: Cycloeucalenol cycloisomerase (EC 5.5.1.9) [Arabidopsis thaliana CPI1]
   note: natural substrates
   ids: KEGG R03775; MetaCyc CYCLOEUCALENOL-CYCLOISOMERASE-RXN; BRENDA BR267
22. campesterol + NADP+ = H+ + crinosterol + NADPH
   enzyme:  (EC 1.3.1)
   note: natural substrates
   ids: MetaCyc RXN-4242
23. Episterone + NADPH + H+ <=> Episterol + NADP+
   enzyme:  (EC 1.1.1); 3beta-hydroxysteroid 3-dehydrogenase (EC 1.1.1.270) [Homo sapiens HSD3B1, AKR1C1, HSD17B7, DHRS11; Mus musculus Hsd3b1, Hsd3b4, Hsd3b5, Hsd17b7, Dhrs11; Saccharomyces cerevisiae S288C ERG27]
   note: natural substrates
   ids: MetaCyc RXN-11934
24. avenastenone + NADPH = avenasterol + NADP+
   enzyme: 3beta-hydroxysteroid 3-dehydrogenase (EC 1.1.1.270) [Homo sapiens HSD3B1, AKR1C1, HSD17B7, DHRS11; Mus musculus Hsd3b1, Hsd3b4, Hsd3b5, Hsd17b7, Dhrs11; Saccharomyces cerevisiae S288C ERG27]
   note: natural substrates
   ids: MetaCyc RXN-11939; BRENDA BS188006
25. 4alpha-methyl-5alpha-ergosta-8,14,24(28)-trien-3beta-ol + NADPH + H+ = 4alpha-methylfecosterol + NADP+
   enzyme: DELTA14-sterol reductase (EC 1.3.1.70) [Homo sapiens TM7SF2, LBR; Mus musculus Tm7sf2, Lbr; Saccharomyces cerevisiae S288C ERG24; Arabidopsis thaliana FK]
   note: natural substrates
   ids: KEGG R07483; MetaCyc RXN-4144; BRENDA BS370809
Gene names in square brackets are Swiss-Prot proteins with that EC number.